# NAD(P)H dehydrogenase [quinone] 1 (NQO1, UniProt P15559)

Organism: Homo sapiens
Cofactors: FAD
EC: 1.6.5.2
Copies in the complex: 2

## Function
The enzyme apparently serves as a quinone reductase in connection with conjugation reactions of hydroquinons involved in detoxification pathways as well as in biosynthetic processes such as the vitamin K-dependent gamma-carboxylation of glutamate residues in prothrombin synthesis.

## Reactions catalysed
Vitamin K1 + NADPH => Reduced Vitamin K (phylloquinone) + NADP
Doxorubicin + NADH => Doxorubicin-semiquinone + NAD
Doxorubicin => Doxorubicinol deoxaglycone
Phenytoin catechol + NADP <=> Phenytoin quinone + NADPH
NADPH => NADP
Vitamin K1 + NADH + Hydrogen Ion => Phylloquinol + NAD